Candidate Homo sapiens genes, from OCR of the figure and alias matching: CD28, CTLA4, APC

Caption: Regulatory T cells and co-stimulatory pathways. (a) B7:CD28 pathway was demonstrated to have a major role in the generation and maintenance of regulatory T cells (Tregs), leading to some concerns on the effect of long-term B7:CD28 blockade on Tregs in transplantation. (b) Another concern arose from the discovery that Tregs use the inhibitory pathway B7:CTLA4 to suppress dendritic cell (DC) function via induction of indoleamine 2,3-dioxygenase (IDO) and inhibition of the maturation of DCs (not shown). However, Tregs also exert their suppressive function through other mechanisms, such as secretion of inhibitory cytokines (e.g., interleukin (IL)-10, transforming growth factor (TGF)-β) and granzyme B (GrB), possibly representing parallel pathways of immune regulation. APC, antigen-presenting cells; CTLA4, cytotoxic T-lymphocyte antigen-4; Teff, effector T cell.
Paper: T-cell co-stimulatory blockade in kidney transplantation: back to the bench. Leonardo V Riella, et al. Kidney Int Suppl (2011). 2011 Aug;1(2):25-30. PMC4089598, F2
Pathway figure: Regulatory T cells and co-stimulatory pathways
